PDSS1: pathway-derived functional interactions
Reactome functional interaction network. Organism: Homo sapiens.

PDSS1 is functionally linked, without direction, to [same complex] PDSS2.